MNXR179919: Butanoyl-CoA transport (mitochondria)

Reaction: butanoyl-CoA [side 1] = butanoyl-CoA [side 2]
Mass and charge balanced. Transport between compartments.
Compounds:
- butanoyl-CoA (MNXM1104300; chebi:57371), C25H38N7O17P3S, charge -4, SMILES CCCC(=O)SCCNC(=O)CCNC(=O)[C@H](O)C(C)(C)COP(=O)([O-])OP(=O)([O-])OC[C@H]1O[C@@H](N2C=NC3=C2N=CN=C3N)[C@H](O)[C@@H]1OP(=O)([O-])[O-]

The same reaction in each source database:
- BiGG FA40COAtm (Butanoyl-CoA transport (mitochondria)): Butanoyl-CoA [mitochondrion] = Butanoyl-CoA [cytosol]
- ModelSEED rxn31602 (R_Intracellular_Butanoyl_CoA_transport_between_cytosol_and_peroxisome; R_Intracellular_Butanoyl_CoA_transport; R_cx_Trasport_C00136): Butyryl-CoA [inside] = Butyryl-CoA [outside]
- ModelSEED rxn33508 (R_Intracellular_Butanoyl_CoA_transport; TR_met154_c_m): Butyryl-CoA [inside] = Butyryl-CoA [outside]
- VMH HMR_0157: Butanoyl-CoA [cytosol] => Butanoyl-CoA [mitochondrion]
